SynGO synapse annotation of Notch1
GO-CAM causal activity model. Organism: Mus musculus.
Rationale: Authors used primary cultures from mouse hippocampal neurons to stain for PSD95 and Notch1 (Figure 1). There is co-localization between Notch1 and PSD95 (Figure 1C), while co-staining with synaptophysin is not so extensive (Figure S1B). Additionally, authors isolate postsynaptic densities biochemically and see increased Notch1 levels by western blot (Figure 1F). In Figure 4A, authors confirm the antibody specificity in Notch1 conditional knock out by observing a loss of staining in CA1 neurons at the hippocampus. "integral component of ... membrane" term was selected based on protein's known transmembrane topology.. Experimental description: from M&M: "All mice were maintained in accordance with the Institutional" ... Antibodies used to detect Notch1: rabbit anti-NICD1 (Cat. No. 2421, Cell Signaling) goat anti-Notch1 (Cat. No. sc-6014, Santa Cruz Biotechnology) rabbit anti-Notch1 (Cat. No. 07-220, Millipore) mouse anti-Notch1 (Cat. No. N6786, Sigma) Unless use of the anti-NICD1 antibody is indicated, the goat anti-Notch1 was used for immunostaining of cells and tissue sections, and the mouse anti-Notch1 was used for Western blots
Gene products: Notch1

Annotated activities:
1. activity of Notch1 [PMID 21315255]
   occurs in: postsynaptic density membrane (part of hippocampal formation) [PMID 21315255]